YdfI regulon
Bacillus subtilis 168, DBTBS 4.1

two-component sensor histidine kinase: YdfI

Regulator gene: two-component response regulator [YdfH]
Factor type: two-component system
Consensus sequence: GCCCRAAYGTAC
Positions: relative to the transcription start

Activated targets (1):
- ydfJ, putative proton metabolite efflux transporter: SigA promoter, site GAAAATTGCCCAAACGTACATGCCCGAATGTACGTTTTT at -69:-30, Serizawa M, et al. (2005): HB GS FT
